MetaCyc pathway: spermine and spermidine degradation I

7 reactions in ModelSEED biochemistry, ordered through shared intermediates.

1. rxn09880 | RXN-9939.c | Acetyl-CoA + Spermine <=> CoA + H+ + N1-Acetylspermine | EC 2.3.1.57; dG'0 -4.1 +/- 0.5 kcal/mol (eQuilibrator)
2. rxn02752 | N1-acetylspermine:oxygen oxidoreductase (3-acetamidopropanal-forming) | H2O + O2 + N1-Acetylspermine => H2O2 + N1-Acetylspermidine + 3-Aminopropanal | EC 1.5.3.11, 1.5.3.13, 1.5.3.16, 1.5.3.17
3. rxn15944 | N1-acetylspermidine:oxygen oxidoreductase (3-acetamidopropanal-forming) | H2O + O2 + N1-Acetylspermidine => H2O2 + Putrescine + 3-Acetamidopropanal | EC 1.5.3.13, 1.5.3.17
4. rxn13388 | spermidine:oxygen oxidoreductase (spermidine-forming) | H2O + O2 + Spermine => H2O2 + Spermidine + 3-Aminopropanal | EC 1.5.3.16, 1.5.3.17
5. rxn09264 | SPERMACTRAN-RXN.c | Acetyl-CoA + Spermidine <=> CoA + H+ + N1-Acetylspermidine | EC 2.3.1.57; dG'0 -4.5 +/- 0.5 kcal/mol (eQuilibrator)
6. rxn45357 | unnamed reaction | Acetyl-CoA + Spermine => CoA + H+
7. rxn39432 | N1-acetylspermine:oxygen oxidoreductase (3-acetamidopropanal-forming) | H2O + O2 + N1-Acetylspermine => H2O2 + Spermidine + 3-Acetamidopropanal | EC 1.5.3.17

Classes: Spermine and Spermidine Degradation; Amine and Polyamine Degradation; Degradation/Utilization/Assimilation